Caption: MiRNAs regulate the gut microbiota affecting intestinal homeostasis. a MiRNAs regulate the gut microbiota influencing the intestinal homeostasis of the host. b The mechanism of miR7267-3p alleviating colitis by repressing ycnE expression of the gut microbiota. c MiR-275 protects gut functions in mosquitoes by shaping the gut microbiota. d MiRNAs promote the growth of the gut microbiota through the promotion of transcription, affecting the host CRC. e MiRNA-193a-3p reduces intestinal inflammation by decreasing the uptake of bacterial products. YcnE, monooxygenase ycnE; LGG, Lactobacillus rhamnosus; I3A, indole-3-carboxaldehyde; AHR, aryl hydrocarbon receptor; IL-22, interleukin 22; SERCA, sarco/endoplasmic reticulum Ca2+ adenosine triphosphatase; Fn., Fusobacterium nucleatum; E. coli., Escherichia coli; CRC, colorectal cancer; PepT1, peptide transporter family 1; NF-κB, nuclear factor kappa-B; Pathway diagram key: ┴ inhibition; → induction; ↑ up-regulation; ↓ down-regulation. The figure is referring to the known mechanisms in animal models
Paper: The roles of the gut microbiota–miRNA interaction in the host pathophysiology. Meihong Li, et al. Mol Med. 2020;26:101. PMC7648389, F1
Pathway figure: MiRNAs regulate the gut microbiota affecting intestinal homeostasis
